DERA (Homo sapiens): relations recorded in HumanCyc
Pathway Commons derived these pairs by rule from the database's reactions. Any PMIDs belong to those reactions, and may not test the pair.

DERA catalyses a step that precedes the step catalysed by ALDH2 [PMID 10631996]; ALDH3A2; ALDOA [PMID 2649152]; ALDOB [PMID 2469152]; ALDOC [PMID 4982047]; GAPDH [PMID 183598, 2793178, 3170585, 7144574, 10714828, 18910716 and 2 more]; GAPDHS [PMID 183598, 2793178, 3170585, 7144574, 10714828, 18910716 and 3 more]; TALDO1 [PMID 8300619, 10869557, 11283793, 15877206, 18331807, 18987987 and 3 more]; TPI1 [PMID 999838, 6434534, 8571957, 16511037, 25229427].